# VASH1
Organism: Homo sapiens
Identifier: Q7L8A9
Protein name: Tubulinyl-Tyr carboxypeptidase 1

Regulation collected from pathway and interaction resources:
hsa-miR-143 targets the mRNA of VASH1 [miRTarBase; PMID 31823788]
Binding partners, no direction known: SVBP [HINT, IntAct; PMID 31171830, 31235910, 31235911, 31270470, 31908845, 32773040, 33021501]

Intercellular roles and location: ecm, extracellular, intracellular, secreted